myo15b (ZFIN:ZDB-GENE-030131-4797)
GO-CAM causal activity model. Organism: Danio rerio.

Other statements:
- myo15b (located in cytoplasm) [direct assay: PMID 25139857]
- myo15b (located in nucleus) [direct assay: PMID 25139857]